MNXR114615: beta-N-acetylhexosaminidase

Reaction: N-acetyl-D-glucosamine (MNXM1105935) + G10920 (MNXM167759) = G05477 (MNXM164779) + H2O (WATER)
Not balanced or not checked.
Compounds:
- N-acetyl-D-glucosamine (MNXM1105935; chebi:506227), C8H15NO6, charge 0, SMILES CC(=O)N[C@H]1C(O)O[C@H](CO)[C@@H](O)[C@@H]1O
- G10920 (MNXM167759; keggG:G10920)
- G05477 (MNXM164779; keggG:G05477)
- H2O (WATER; mnx:WATER), H2O, charge 0, SMILES [H]O[H]
EC numbers: 3.2.1.52 (beta-N-acetylhexosaminidase)

The same reaction in each source database:
- KEGG R11317: G05477 + H2O <=> G10920 + N-Acetyl-D-glucosamine
